MNXR146144: Phosphatidylserine decarboxylase (n-C16:0)

Reaction: CO2 + 1,2-dihexadecanoyl-sn-glycero-3-phosphoethanolamine = 2 H(+) + Phosphatidylserine (dihexadecanoyl, n-C16:0)
Mass and charge balanced.
Compounds:
- CO2 (MNXM13; chebi:16526), CO2, charge 0, SMILES O=C=O
- 1,2-dihexadecanoyl-sn-glycero-3-phosphoethanolamine (MNXM32178; chebi:73005), C37H74NO8P, charge 0, SMILES CCCCCCCCCCCCCCCC(=O)OC[C@H](COP(=O)([O-])OCC[NH3+])OC(=O)CCCCCCCCCCCCCCC
- H(+) (MNXM1; mnx:PROTON), H, charge 1, SMILES [H+]
- Phosphatidylserine (dihexadecanoyl, n-C16:0) (MNXM734047; biggM:ps160), C38H72NO10P, charge -2, SMILES CCCCCCCCCCCCCCCC(=O)OCC(COP(=O)([O-])OCCNC(=O)[O-])OC(=O)CCCCCCCCCCCCCCC
EC numbers: 4.1.1.65 (phosphatidylserine decarboxylase)

The same reaction in each source database:
- BiGG PSD160 (Phosphatidylserine decarboxylase (n-C16:0)): CO2 CO2 + Phosphatidylethanolamine (dihexadecanoyl, n-C16:0) = H+ + Phosphatidylserine (dihexadecanoyl, n-C16:0)
- VMH PSD160: h + phosphatidylserine (dihexadecanoyl, n-C16:0) => Carbon dioxide + phosphatidylethanolamine (dihexadecanoyl, n-C16:0)
